Gautam2020-Metabolic network of Thermotoga sp. Strain RQ7 (BioModels BIOMD0000001092): Amino sugar and nucleotide sugar metabolism
Organism: Thermotoga sp. RQ7
12 reactions and 13 genes.
The model assigns no subsystems; reactions are grouped by the KEGG pathway of their KEGG reaction, so a group may be only a fragment of its pathway.

1. Glucosamine-6-phosphate deaminase (G6PDA), EC 3.5.99.6
   D-Glucosamine 6-phosphate + H2O => D fructose 6 phosphate + Ammonium  (cytosol)
   Genes: TRQ7_RS00580

2. Mannose-6-phosphate isomerase (MAN6PI), EC 5.3.1.8
   D-Mannose 6-phosphate <=> D fructose 6 phosphate  (cytosol)
   Genes: TRQ7_RS00970

3. Glucose-1-phosphate adenylyltransferase (GLGC), EC 2.7.7.27
   ATP + D-Glucose 1-phosphate + H => ADPglucose + Diphosphate  (cytosol)
   Genes: TRQ7_RS03635 or TRQ7_RS03640

4. UDP-N-acetylglucosamine 1-carboxyvinyltransferase (UAGCVT), EC 2.5.1.7
   Phosphoenolpyruvate + UDP-N-acetyl-D-glucosamine <=> Phosphate + UDP-N-acetyl-3-O-(1-carboxyvinyl)-D-glucosamine  (cytosol)
   Genes: TRQ7_RS04365

5. UDP-N-acetylenolpyruvoylglucosamine reductase (UAPGR), EC 1.3.1.98
   H + NADPH + UDP-N-acetyl-3-O-(1-carboxyvinyl)-D-glucosamine => NADP + UDP-N-acetylmuramate  (cytosol)
   Genes: TRQ7_RS05850

6. Phosphoglucosamine mutase (PGAMT), EC 5.4.2.10
   D-Glucosamine 6-phosphate => D-Glucosamine 1-phosphate  (cytosol)
   Genes: TRQ7_RS03955

7. UTP-glucose-1-phosphate uridylyltransferase (irreversible)/glucose-1-phosphate thymidylyltransferase (GALUi), EC 2.7.7.9, 2.7.7.64
   D-Glucose 1-phosphate + H + UTP <=> Diphosphate + UDPglucose  (cytosol)
   Genes: TRQ7_RS00325

8. UDPglucose 6-dehydrogenase (UDPGD), EC 1.1.1.22
   H2O + 2 NAD + UDPglucose => 3 H + 2 NADH; Nicotinamide adenine dinucleotide - reduced + UDP-D-glucuronate  (cytosol)
   Genes: TRQ7_RS01575

9. UDPglucose 4-epimerase (UDPG4E), EC 5.1.3.2
   UDPglucose <=> UDPgalactose  (cytosol)
   Genes: TRQ7_RS02245

10. Galactose 1 phosphate uridylyltransferase (GALT), EC 2.7.7.10, 2.7.7.64
   Alpha-D-Galactose 1-phosphate + H + UTP <=> Diphosphate + UDPgalactose  (cytosol)
   Genes: TRQ7_RS00155 or TRQ7_RS08250

11. Galactokinase (GALKr), EC 2.7.1.6
   ATP + D-Galactose => ADP + Alpha-D-Galactose 1-phosphate + H  (cytosol)
   Genes: TRQ7_RS08255

12. Hexokinase (D-mannose:ATP) (HEX4), EC 2.7.1.1, 2.7.1.7
   ATP + D-Mannose => ADP + H + D-Mannose 6-phosphate  (cytosol)

Genes: TRQ7_RS00580, TRQ7_RS03635, TRQ7_RS03640, TRQ7_RS05850, TRQ7_RS04365, TRQ7_RS03955, TRQ7_RS00325, TRQ7_RS01575, TRQ7_RS08255, TRQ7_RS00155, TRQ7_RS08250, TRQ7_RS00970, TRQ7_RS02245